How tumor-intrinsic Beta-catenin signaling mediates exclusion of T cells from the tumor microenvironment
Tumor and Host Factors Controlling Antitumor Immunity and Efficacy of Cancer Immunotherapy. Stefani Spranger, et al. Adv Immunol. ;130:75-93. PMC4864964, F2

Model for how tumor-intrinsic β-catenin signaling mediates exclusion of T cells from the tumor microenvironment. Activation of the β-catenin pathway in tumor cells results in induction of ATF3, which serves as a transcriptional repressor for CCL4 gene expression. Lack of CCL4 accounts for failed recruitment of CD103+ and CD8α+ DCs into the tumor microenvironment, thereby preventing cross-priming of host CD8+ T cells.

Automatic matches of the figure's words to Homo sapiens gene names (unchecked): CCL4, ATF3, CTNNB1, CD80
